Curated chemical-gene interactions, Comparative Toxicogenomics Database
Organism: Mus musculus

Interactions in context:
- the compound inhibits the reaction [Lipopolysaccharides results in increased expression of IFNB1 mRNA] (PMID 33285210)
- the compound inhibits the reaction [Lipopolysaccharides results in increased expression of IL1B mRNA] (PMID 33285210)
- the compound inhibits the reaction [Lipopolysaccharides results in increased expression of IL6 mRNA] (PMID 33285210)
- the compound inhibits the reaction [Lipopolysaccharides results in increased expression of IL6 protein] (PMID 33285210)
- the compound inhibits the reaction [Lipopolysaccharides results in increased expression of IRF7 mRNA] (PMID 33285210)
- the compound inhibits the reaction [Lipopolysaccharides results in increased phosphorylation of MAPK1 protein] (PMID 33285210)
- the compound inhibits the reaction [Lipopolysaccharides results in increased phosphorylation of MAPK3 protein] (PMID 33285210)
- the compound inhibits the reaction [Lipopolysaccharides results in increased expression of MYD88 mRNA] (PMID 33285210)
- the compound inhibits the reaction [Lipopolysaccharides results in increased expression of NOS2 mRNA] (PMID 33285210)
- the compound inhibits the reaction [Lipopolysaccharides results in increased expression of NOS2 protein] (PMID 33285210)
- the compound inhibits the reaction [Lipopolysaccharides results in increased expression of PTGS2 mRNA] (PMID 33285210)
- the compound inhibits the reaction [Lipopolysaccharides results in increased expression of PTGS2 protein] (PMID 33285210)
- the compound inhibits the reaction [Lipopolysaccharides results in increased phosphorylation of RELA protein] (PMID 33285210)
- the compound inhibits the reaction [Lipopolysaccharides results in increased expression of TLR4 mRNA] (PMID 33285210)
- the compound inhibits the reaction [Lipopolysaccharides results in increased expression of TNF mRNA] (PMID 33285210)
- the compound inhibits the reaction [Lipopolysaccharides results in increased expression of TNF protein] (PMID 33285210)
- the compound results in increased expression of and results in increased secretion of TNF protein (PMID 28535995)

Effects on cell and tissue processes:
- the compound inhibits the reaction [[Lipopolysaccharides affects nitric oxide metabolic process] which results in increased abundance of Nitric Oxide], in RAW 264.7 Cells (PMID 33285210)
- the compound inhibits the reaction [[Lipopolysaccharides affects reactive oxygen species metabolic process] which results in increased abundance of Reactive Oxygen Species], in RAW 264.7 Cells (PMID 33285210)
- the compound inhibits the reaction [Lipopolysaccharides results in decreased superoxide dismutase activity], in RAW 264.7 Cells (PMID 33285210)

Compound: chaetoglobosins (MeSH C019290)
